S-adenosyl-L-methionine:precorrin-3B C17-methyltransferase
KEGG reaction R05180

Equation
S-Adenosyl-L-methionine + Precorrin 3B <=> S-Adenosyl-L-homocysteine + Precorrin 4

Compounds
* S-Adenosyl-L-methionine (C00019, C15H22N6O5S)
* S-Adenosyl-L-homocysteine (C00021, C14H20N6O5S)
* Precorrin 3B (C06406, C43H50N4O17)
* Precorrin 4 (C06407, C44H52N4O17)

Substrate-product pairs
* S-Adenosyl-L-methionine / S-Adenosyl-L-homocysteine (RC00003)
* Precorrin 3B / Precorrin 4 (RC01293)

Pathways
* Porphyrin metabolism (map00860)
* Metabolic pathways (map01100)
* Biosynthesis of cofactors (map01240)

Modules
* Cobalamin biosynthesis, aerobic, uroporphyrinogen III => precorrin 2 => cobyrinate a,c-diamide (M00925)

Enzymes
* precorrin-3B C17-methyltransferase (EC 2.1.1.131)

Orthologs
* precorrin-3B C17-methyltransferase / cobalt-factor III methyltransferase (cobJ, cbiH, K05934)
* precorrin-2 C20-methyltransferase / precorrin-3B C17-methyltransferase (cobIJ, K13540)
* cobalt-precorrin 5A hydrolase / cobalt-factor III methyltransferase / precorrin-3B C17-methyltransferase (cbiGH-cobJ, K13541)

Cross-references
* RHEA: 12764
